Protein: CHCHD3 (coiled-coil-helix-coiled-coil-helix domain containing 3)
Species: Homo sapiens
Database: PhosphoSitePlus regulatory sites
Protein type: Mitochondrial
UniProt: Q9NX63

Modified sites with a known effect (1):
- T11 phosphorylation: TTSTRRVtFEADENE | function: intracellular localization | note: Parkin recruitment to mitochondria was negatively regulated by PKA-mediated phosphorylation of S528 of MIC60 and T11 of MIC19 | PMID 27153535
